Overexpression of RbfA in the absence of the KsgA checkpoint results in impaired translation initiation
Overexpression of RbfA in the absence of the KsgA checkpoint results in impaired translation initiation. Keith Connolly, et al. Mol Microbiol. ;87(5):968-981. PMC3583373, F7

A) KsgA associates with a SSU biogenesis intermediate and once a certain level of maturation has occurred and B) KsgA methylates A1518 and A1519 residues of 16S rRNA thus prompting its release and serving as a checkpoint (green checkmark) within the SSU maturation cascade (). Following methylation by KsgA two competing pathways facilitate an additional checkpoint in SSU maturation prior to incorporation into the translation cycle. C) In one pathway association of S21 exposes the anti Shine-Dalgarno region of 16S rRNA thus making SSUs competent for translation initiation. D) In another pathway, which is induced by excess RbfA, 50S subunits associate with immature SSUs to produce “70S-like” particles, which are then either act as a repository for nearly mature SSUs and would under appropriate conditions be further processed into mature particles.

Automatic matches of the figure's words to Homo sapiens gene names (unchecked): RBFA, FGFR3, ACSM3
